Organism: Escherichia coli K-12 MG1655
General function: response to ionizing radiation

Gene Ontology
Function: ATP binding; nucleic acid binding; response to ionizing radiation

Protein: Uncharacterized protein YfjK (yfjK, b2627, UniProt P52126)